# Adam17
Organism: Mus musculus
Protein name: Disintegrin and metalloproteinase domain-containing protein 17

Receptors in cell-cell communication lists:
Erbb4 (Receptor tyrosine-protein kinase erbB-4): listed by Baccin 2020, Cain 2020, CellTalkDB, LIANA mouse consensus, NicheNet v1, OmniPath ligrecextra, Skelly 2018; predicted; stimulation; secreted ligand; curators' verdict: not expressed; PMID 10744726, 9685416, 15534001, 17486069, 15746097, 26554003
Itga5 (Integrin alpha-5): listed by Cain 2020, CellTalkDB, ConnectomeDB2025, LIANA mouse consensus, NicheNet v1, OmniPath ligrecextra, Skelly 2018; inferred from the human pair; stimulation; PMID 30455686, 14970227
Itgb1 (Integrin beta-1): listed by Cain 2020, CellTalkDB, ConnectomeDB2025, LIANA mouse consensus, NicheNet v1, OmniPath ligrecextra, Skelly 2018; stimulation; PMID 30455686, 27550917, 23888051, 14970227, 22413019
Notch1 (Neurogenic locus notch homolog protein 1): listed by Cain 2020, CellTalkDB, LIANA mouse consensus, NicheNet v1, OmniPath ligrecextra, Skelly 2018; predicted; stimulation; PMID 19704010, 10882063, 9620803, 19601831, 19726682
Il6ra (Interleukin-6 receptor subunit alpha): listed by ConnectomeDB2025, LIANA mouse consensus, NicheNet v1; inferred from the human pair; predicted; PMID 22575642
Tnfrsf1a (Tumor necrosis factor receptor superfamily member 1A): listed by CellTalkDB, ConnectomeDB2025, NicheNet v1; predicted; PMID 28794434
Cd9 (CD9 antigen): listed by CellTalkDB, ConnectomeDB2025; inferred from the human pair; PMID 23052204, 21365281
Ghr (Growth hormone receptor): listed by CellTalkDB, NicheNet v1; predicted; PMID 14519102
Il1r2 (Interleukin-1 receptor type 2): listed by ConnectomeDB2025, NicheNet v1; inferred from the human pair; predicted; PMID 22575642
Itga6 (Integrin alpha-6): listed by CellTalkDB, ConnectomeDB2025; PMID 23888051
Rhbdf2 (Inactive rhomboid protein 2): listed by CellTalkDB, LIANA mouse consensus; PMID 28104813
Tnfrsf1b (Tumor necrosis factor receptor superfamily member 1B): listed by CellTalkDB, NicheNet v1; predicted; PMID 28122773
Aplp2 (Amyloid beta precursor like protein 2): listed by CellTalkDB; PMID 20139073
Cd40 (Tumor necrosis factor receptor superfamily member 5): listed by CellTalkDB; PMID 24189063
Itgb6 (Integrin beta-6): listed by CellTalkDB; PMID 23888051
Met (Hepatocyte growth factor receptor): listed by LIANA mouse consensus
Nectin4 (Nectin-4): listed by CellTalkDB; PMID 28232483
Ngfr (Tumor necrosis factor receptor superfamily member 16): listed by NicheNet v1; predicted
Notch2 (Neurogenic locus notch homolog protein 2): listed by CellTalkDB; PMID 25918160
Ptch1 (Protein patched homolog 1): listed by NicheNet v1; predicted